A biochemical reaction

## Equation
L-Hyoscyamine + 2-Oxoglutarate + Oxygen <=> (6S)-Hydroxyhyoscyamine + Succinate + CO2

## Compounds
  Oxygen (C00007, O2)
  CO2 (C00011, CO2)
  2-Oxoglutarate (C00026, C5H6O5)
  Succinate (C00042, C4H6O4)
  L-Hyoscyamine (C02046, C17H23NO3)
  (6S)-Hydroxyhyoscyamine (C03325, C17H23NO4)

## Substrate-product pairs
  L-Hyoscyamine / (6S)-Hydroxyhyoscyamine (RC00661)

## Pathways
  Tropane, piperidine and pyridine alkaloid biosynthesis (map00960)
  Metabolic pathways (map01100)
  Biosynthesis of secondary metabolites (map01110)

The reaction described above: L-hyoscyamine,2-oxoglytarate:oxygen oxidoreductase ((6S)-hydroxylating)
KEGG reaction R03812

## Enzymes
  hyoscyamine (6S)-dioxygenase (EC 1.14.11.11)

## Orthologs
  hyoscyamine (6S)-dioxygenase / 6beta-hydroxyhyoscyamine epoxidase (H6H, K12692)

## Cross-references
  RHEA: 12632
